Abcg2 mouse PMID:17437964
Organism: Mus musculus
Type: Gene Ontology causal activity model
Gene products: Abcg2

Activities:
1. activity of Abcg2 [direct assay: PMID 17437964]
   is causally upstream of or within step 2 (nucleoside transport) [direct assay: PMID 17437964]
2. nucleoside transport
   input: abacavir [PMID 17437964]
3. activity of Abcg2 [direct assay: PMID 17437964]
   is causally upstream of or within step 4 (xenobiotic transport) [direct assay: PMID 17437964]
4. xenobiotic transport
   input: abacavir [PMID 17437964]
5. activity of Abcg2 [direct assay: PMID 17437964]
   is causally upstream of or within step 6 (nucleoside transport) [direct assay: PMID 17437964]
6. nucleoside transport
   input: zidovudine [PMID 17437964]
7. activity of Abcg2 [direct assay: PMID 17437964]
   is causally upstream of or within step 8 (xenobiotic transport) [direct assay: PMID 17437964]
8. xenobiotic transport
   input: zidovudine [PMID 17437964]
Other statements:
- Abcg2
- abacavir
- molecular_function
- nucleoside transport
- xenobiotic transport
- zidovudine